SynGO synapse annotation of Grin3b
Organism: Rattus norvegicus
Type: Gene Ontology causal activity model
Rationale: Localisation of NMDR subunits with immunogold EM. 8/9/2017 Pim - Fig.4 show pre and postsynaptic localization in mossy fiber synapses. - Based on the known transmembrane topology of the protein, the "integral component of ... membrane" term was chosen.. Experimental description: For postembedding immunogold cytochemistry, three adult male Wistar rats (150-250g, Scanbur, Sollentuna, Sweden) were deeply anesthetized with pentobarbital and fixed by transcardiac perfusion, with a mixture of 0.1% glutaraldehyde and 4% paraformaldehyde in phosphate buffer (pH 7.4; 50 mL/ min for 20 min), after a brief flush of 5% dextran (MW 70,000) in the same buffer.

Annotated activities:
1. activity of Grin3b [electron microscopy, immunodetection assay: PMID 23159309]
   occurs in: presynaptic active zone membrane (part of hippocampal mossy fiber to CA3 synapse) [PMID 23159309]

Gene products: Grin3b